Organism: Oryza sativa
Source: GreenCells
Tissue: tissue not stated

Published markers (1):
- LOC_Os07g31450: RFS; https://doi.org/10.1016/j.jgg.2021.06.013

Cell type: Mesophyll and phloem, tissue not stated
